RACK-1 Acts with Rac GTPase Signaling and UNC-115/abLIM in Caenorhabditis elegans Axon Pathfinding and Cell Migration
RACK-1 Acts with Rac GTPase Signaling and UNC-115/abLIM in Caenorhabditis elegans Axon Pathfinding and Cell Migration. Rafael S. Demarco, et al. PLoS Genet. 2010 Nov;6(11):e1001215. PMC2987834, F11

A linear pathway representing the genetic interactions between ced-10/Rac, rack-1, and unc-115. RACK-1 acts downstream of CED-10/Rac and controls UNC-115/abLIM. LIM = LIM domain; VHD = villin headpiece domain.

Automatic matches of the figure's words to Caenorhabditis elegans gene names (unchecked): ced-10, rack-1, unc-115
